Organism: Oryza sativa subsp. japonica (Rice)

Sub-pathway: S-methyl-5-thio-alpha-D-ribose 1-phosphate from S-methyl-5'-thioadenosine (hydrolase route)
Step 2 of 2: Methylthioribose kinase 1, gene MTK1 (Os04g0669800), UniProt Q7XR61, EC 2.7.1.100
  5-(methylsulfanyl)-D-ribose + ATP => 5-(methylsulfanyl)-alpha-D-ribose 1-phosphate + ADP + H(+) [RHEA:22312] PMID:15557090
  Function: Catalyzes the phosphorylation of methylthioribose into methylthioribose-1-phosphate.
  Evidence for the pathway: curator inference
Step 2 of 2: Methylthioribose kinase 2, gene MTK2 (Os04g0669900), UniProt Q7XR60, EC 2.7.1.100
  5-(methylsulfanyl)-D-ribose + ATP = 5-(methylsulfanyl)-alpha-D-ribose 1-phosphate + ADP + H(+) [RHEA:22312]

Sub-pathway: L-methionine from S-methyl-5-thio-alpha-D-ribose 1-phosphate
Step 1 of 6: Methylthioribose-1-phosphate isomerase, gene IDI2 (Os11g0216900), UniProt Q0ITU1, EC 5.3.1.23
  5-(methylsulfanyl)-alpha-D-ribose 1-phosphate = 5-(methylsulfanyl)-D-ribulose 1-phosphate [RHEA:19989]
  Location: Cytoplasm. Nucleus
  Evidence for the pathway: by sequence model
Step 2 of 6: Probable bifunctional methylthioribulose-1-phosphate dehydratase/enolase-phosphatase E1, gene Os11g0484000, UniProt Q2R483, EC 4.2.1.109, 3.1.3.77
  5-(methylsulfanyl)-D-ribulose 1-phosphate = 5-methylsulfanyl-2,3-dioxopentyl phosphate + H2O [RHEA:15549]
  5-methylsulfanyl-2,3-dioxopentyl phosphate + H2O = 1,2-dihydroxy-5-(methylsulfanyl)pent-1-en-3-one + phosphate [RHEA:21700]
  Cofactors: Zn(2+), Mg(2+)
  Evidence for the pathway: by sequence model
Step 3 of 6: Probable bifunctional methylthioribulose-1-phosphate dehydratase/enolase-phosphatase E1, gene Os11g0484000, UniProt Q2R483, EC 4.2.1.109, 3.1.3.77
  5-(methylsulfanyl)-D-ribulose 1-phosphate = 5-methylsulfanyl-2,3-dioxopentyl phosphate + H2O [RHEA:15549]
  5-methylsulfanyl-2,3-dioxopentyl phosphate + H2O = 1,2-dihydroxy-5-(methylsulfanyl)pent-1-en-3-one + phosphate [RHEA:21700]
  Cofactors: Zn(2+), Mg(2+)
  Evidence for the pathway: by sequence model
Step 4 of 6: Probable bifunctional methylthioribulose-1-phosphate dehydratase/enolase-phosphatase E1, gene Os11g0484000, UniProt Q2R483, EC 4.2.1.109, 3.1.3.77
  5-(methylsulfanyl)-D-ribulose 1-phosphate = 5-methylsulfanyl-2,3-dioxopentyl phosphate + H2O [RHEA:15549]
  5-methylsulfanyl-2,3-dioxopentyl phosphate + H2O = 1,2-dihydroxy-5-(methylsulfanyl)pent-1-en-3-one + phosphate [RHEA:21700]
  Cofactors: Zn(2+), Mg(2+)
  Evidence for the pathway: by sequence model
Step 5 of 6: Acireductone dioxygenase 1, gene ARD1 (Os10g0419400), UniProt A1L4T4, EC 1.13.11.54, 1.13.11.53
  1,2-dihydroxy-5-(methylsulfanyl)pent-1-en-3-one + O2 = 4-methylsulfanyl-2-oxobutanoate + formate + 2 H(+) [RHEA:24504]
  1,2-dihydroxy-5-(methylsulfanyl)pent-1-en-3-one + O2 = 3-(methylsulfanyl)propanoate + CO + formate + 2 H(+) [RHEA:14161]
  Cofactors: Fe(2+), Ni(2+)
  Location: Cytoplasm. Nucleus
  Evidence for the pathway: by sequence model
Step 5 of 6: Acireductone dioxygenase 2, gene ARD2 (Os03g0161800), UniProt Q10RE5, EC 1.13.11.54, 1.13.11.53
  1,2-dihydroxy-5-(methylsulfanyl)pent-1-en-3-one + O2 = 4-methylsulfanyl-2-oxobutanoate + formate + 2 H(+) [RHEA:24504]
  1,2-dihydroxy-5-(methylsulfanyl)pent-1-en-3-one + O2 = 3-(methylsulfanyl)propanoate + CO + formate + 2 H(+) [RHEA:14161]
  Cofactors: Fe(2+), Ni(2+)
  Location: Cytoplasm. Nucleus
  Function: Catalyzes 2 different reactions between oxygen and the acireductone 1,2-dihydroxy-3-keto-5-methylthiopentene (DHK-MTPene) depending upon the metal bound in the active site. Fe-containing acireductone dioxygenase (Fe-ARD) produces formate and 2-keto-4-methylthiobutyrate (KMTB), the alpha-ketoacid precursor of methionine in the methionine recycle pathway. Ni-containing acireductone dioxygenase (Ni-ARD) produces methylthiopropionate, carbon monoxide and formate, and does not lie on the methionine recycle pathway.
  Evidence for the pathway: by sequence model
Step 5 of 6: Acireductone dioxygenase 3, gene ARD3 (Os04g0345800), UniProt Q7XNS7, EC 1.13.11.54, 1.13.11.53
  1,2-dihydroxy-5-(methylsulfanyl)pent-1-en-3-one + O2 = 4-methylsulfanyl-2-oxobutanoate + formate + 2 H(+) [RHEA:24504]
  1,2-dihydroxy-5-(methylsulfanyl)pent-1-en-3-one + O2 = 3-(methylsulfanyl)propanoate + CO + formate + 2 H(+) [RHEA:14161]
  Cofactors: Fe(2+), Ni(2+)
  Location: Cytoplasm. Nucleus
  Function: Catalyzes 2 different reactions between oxygen and the acireductone 1,2-dihydroxy-3-keto-5-methylthiopentene (DHK-MTPene) depending upon the metal bound in the active site. Fe-containing acireductone dioxygenase (Fe-ARD) produces formate and 2-keto-4-methylthiobutyrate (KMTB), the alpha-ketoacid precursor of methionine in the methionine recycle pathway. Ni-containing acireductone dioxygenase (Ni-ARD) produces methylthiopropionate, carbon monoxide and formate, and does not lie on the methionine recycle pathway.
  Evidence for the pathway: by sequence model
Step 5 of 6: Acireductone dioxygenase 4, gene ARD4 (Os10g0419500), UniProt Q7XEJ5, EC 1.13.11.54, 1.13.11.53
  1,2-dihydroxy-5-(methylsulfanyl)pent-1-en-3-one + O2 = 4-methylsulfanyl-2-oxobutanoate + formate + 2 H(+) [RHEA:24504]
  1,2-dihydroxy-5-(methylsulfanyl)pent-1-en-3-one + O2 = 3-(methylsulfanyl)propanoate + CO + formate + 2 H(+) [RHEA:14161]
  Cofactors: Fe(2+), Ni(2+)
  Location: Cytoplasm. Nucleus
  Function: Catalyzes 2 different reactions between oxygen and the acireductone 1,2-dihydroxy-3-keto-5-methylthiopentene (DHK-MTPene) depending upon the metal bound in the active site. Fe-containing acireductone dioxygenase (Fe-ARD) produces formate and 2-keto-4-methylthiobutyrate (KMTB), the alpha-ketoacid precursor of methionine in the methionine recycle pathway. Ni-containing acireductone dioxygenase (Ni-ARD) produces methylthiopropionate, carbon monoxide and formate, and does not lie on the methionine recycle pathway.
  Evidence for the pathway: by sequence model

Pathway: L-methionine biosynthesis via salvage pathway (amino-acid biosynthesis) in Oryza sativa subsp. japonica (Rice).
